Organism: Zea mays (Maize)

Sub-pathway: betaine from betaine aldehyde
Step 1 of 1: Aminoaldehyde dehydrogenase 1a, gene AMADH1A, UniProt C0P9J6, EC 1.2.1.-, 1.2.1.47, 1.2.1.19, 1.2.1.8, 1.2.1.54
  4-aminobutanal + NAD(+) + H2O => 4-aminobutanoate + NADH + 2 H(+) [RHEA:19105] PMID:23408433
  3-aminopropanal + NAD(+) + H2O => beta-alanine + NADH + 2 H(+) [RHEA:30695] PMID:23408433
  4-(trimethylamino)butanal + NAD(+) + H2O => 4-(trimethylamino)butanoate + NADH + 2 H(+) [RHEA:17985] PMID:21740525, PMID:23408433
  4-guanidinobutanal + NAD(+) + H2O => 4-guanidinobutanoate + NADH + 2 H(+) [RHEA:14381] PMID:23408433
  betaine aldehyde + NAD(+) + H2O => glycine betaine + NADH + 2 H(+) [RHEA:15305] PMID:21740525, PMID:23408433
  Evidence for the pathway: curator inference
Step 1 of 1: Aminoaldehyde dehydrogenase 1b, gene AMADH1B, UniProt G5DDC2, EC 1.2.1.-, 1.2.1.47, 1.2.1.19, 1.2.1.8, 1.2.1.54
  4-aminobutanal + NAD(+) + H2O => 4-aminobutanoate + NADH + 2 H(+) [RHEA:19105] PMID:23408433
  3-aminopropanal + NAD(+) + H2O => beta-alanine + NADH + 2 H(+) [RHEA:30695] PMID:23408433
  4-(trimethylamino)butanal + NAD(+) + H2O => 4-(trimethylamino)butanoate + NADH + 2 H(+) [RHEA:17985] PMID:23408433
  4-guanidinobutanal + NAD(+) + H2O => 4-guanidinobutanoate + NADH + 2 H(+) [RHEA:14381] PMID:23408433
  betaine aldehyde + NAD(+) + H2O => glycine betaine + NADH + 2 H(+) [RHEA:15305] PMID:23408433
  Evidence for the pathway: curator inference
Step 1 of 1: Aminoaldehyde dehydrogenase 2, gene AMADH2, UniProt C6KEM4, EC 1.2.1.-, 1.2.1.47, 1.2.1.19, 1.2.1.54
  4-aminobutanal + NAD(+) + H2O => 4-aminobutanoate + NADH + 2 H(+) [RHEA:19105] PMID:23408433
  3-aminopropanal + NAD(+) + H2O => beta-alanine + NADH + 2 H(+) [RHEA:30695] PMID:23408433
  4-(trimethylamino)butanal + NAD(+) + H2O => 4-(trimethylamino)butanoate + NADH + 2 H(+) [RHEA:17985] PMID:23408433
  4-guanidinobutanal + NAD(+) + H2O => 4-guanidinobutanoate + NADH + 2 H(+) [RHEA:14381] PMID:23408433
  Evidence for the pathway: curator inference

Pathway: betaine biosynthesis via choline pathway (amine and polyamine biosynthesis) in Zea mays (Maize).
